ROBO3: pathway-derived functional interactions
Reactome functional interaction network. Organism: Homo sapiens.

ROBO3 acts on [catalysis, shared input] RPS27A, UBA52, UBB, UBC.
ROBO3 is acted on by [catalysis] ADRM1, PSMA1, PSMA2, PSMA3, PSMA4, PSMA5, PSMA6, PSMA7, PSMB1, PSMB2, PSMB3, PSMB4, PSMB5, PSMB6, PSMB7, PSMC1, PSMC2, PSMC3, PSMC4, PSMC5, PSMC6, PSMD1, PSMD11, PSMD12, PSMD13, PSMD14, PSMD2, PSMD3, PSMD6, PSMD7, PSMD8, SEM1, SRC.
ROBO3 is functionally linked, without direction, to [same complex, shared input] AKAP5, CUL2, DCC, ELOB, ELOC, NELL2, NTN1, PRKCA, RBX1, ROBO2, ZSWIM8.